# Clonidine Drug Metabolism Action Pathway (PW144692)

Organism: Homo sapiens
Category: Drug Action

## Compounds and other labels in the diagram
Clonidine